Organism: Listeria monocytogenes serovar 1/2a (strain ATCC BAA-679 / EGD-e)

Sub-pathway: glycerone phosphate from L-rhamnose
Step 1 of 3: L-rhamnose isomerase, gene rhaA (lmo2848), UniProt Q8Y3I7, EC 5.3.1.14
  L-rhamnopyranose = L-rhamnulose [RHEA:23160]
  Cofactors: Mn(2+)
  Location: Cytoplasm
  Evidence for the pathway: by sequence model
Step 2 of 3: Rhamnulokinase, gene rhaB (lmo2849), UniProt Q8Y3I6, EC 2.7.1.5
  L-rhamnulose + ATP = L-rhamnulose 1-phosphate + ADP + H(+) [RHEA:20117]
  Cofactors: Mg(2+)
  Function: Involved in the catabolism of L-rhamnose (6-deoxy-L-mannose). Catalyzes the transfer of the gamma-phosphate group from ATP to the 1-hydroxyl group of L-rhamnulose to yield L-rhamnulose 1-phosphate.
  Evidence for the pathway: by sequence model
Step 3 of 3: Rhamnulose-1-phosphate aldolase, gene rhaD (lmo2847), UniProt Q8Y3I8, EC 4.1.2.19
  L-rhamnulose 1-phosphate = (S)-lactaldehyde + dihydroxyacetone phosphate [RHEA:19689]
  Cofactors: Zn(2+)
  Location: Cytoplasm
  Evidence for the pathway: by sequence model

Pathway: L-rhamnose degradation (carbohydrate degradation) in Listeria monocytogenes serovar 1/2a (strain ATCC BAA-679 / EGD-e).
